Reaction: 4,4-dimethyl-5alpha-cholesta-8,24-dien-3beta-ol + 6 a reduced b-type cytochrome + 3 O2 = 6 an oxidized b-type cytochrome + 4beta-methylzymosterol-4alpha-carboxylate + 4 H2O
Not balanced or not checked.

The same reaction in each source database:
- MetaCyc: 14-demethyllanosterol + 3 dioxygen + 6 a ferrocytochrome b5 + 5 H+ => 4alpha-carboxy-4beta-methyl-5alpha-cholesta-8,24-dien-3beta-ol + 6 a ferricytochrome b5 + 4 H2O

Names: 4alpha-methylsterol monooxygenase
EC numbers: 1.14.18.9 (4alpha-methylsterol monooxygenase)
Source identifiers: MetaCyc RXN-13712
MetaNetX MNXR118263
